Pathway figure: New findings on precursors of HSCs
Paper: Chasing the precursor of functional hematopoietic stem cells at the single cell levels in mouse embryos. Xiaochen Wang, et al. J Hematol Oncol. 2016;9:58. PMC4957898, F1

Caption: New findings on precursors of HSCs. Hematopoietic stem cells (HSCs) are believed to develop from hemogenic endothelium (EC) cells. The earliest HSCs that are capable of reconstitution potential emerge at embryonic day (E) 10.5 in aorta-gonad-mesonephros (AGM) region, then later migrate to fetal liver, and finally settle in the future adult bone marrow and spleen. The identification of cell surface markers of different stage HSCs facilitate for efficient enrichment of HSCs, thus to elucidate HSC development transcriptional machinery. Recently, CD201 (endothelial protein C receptor, EPCR) was identified as a pre-hematopoietic stem cells (pre-HSCs) surface marker for the first time. By isolation and analyses of pre-HSCs at single cell levels, unique cell-cycle features of pre-HSCs were discovered. Different from past studies that most of adult HSCs reside in G0 phase and none of the S/G2/M phase adult HSCs could successfully reconstitute, transplantation of S/G2/M phase pre-HSCs demonstrates most robust reconstitution capability, G0 phase pre-HSCs show moderate activity, and none of the G1 phase pre-HSCs is able to reconstitute. During the development of HSCs, activation of mammalian targets of rapamycin (mTOR) signaling pathway is fundamental for HSCs emergence
